Organisms with evidence: Bacillus subtilis, Escherichia coli K-12 substr. MG1655, Saccharomyces cerevisiae
Source: MetaCyc

Reaction steps:
1. H+ + sulfate + ATP <=> adenosine 5'-phosphosulfate + diphosphate (EC 2.7.7.4)
   enzyme: sulfate adenylyltransferase [Archaeoglobus fulgidus], encoded by sat (AF_1667); cofactors: Zn2+
   enzyme: sulfate adenylyltransferase [Arabidopsis thaliana], encoded by APS2 (At1g19920), APS1 (At3g22890); located in chloroplast
   enzyme: sulfate adenylyltransferase [Escherichia coli], encoded by cysD (b2752) + cysN (b2751); located in cytosol
   enzyme: sulfate adenylyltransferase [Homo sapiens], encoded by PAPSS1 (O43252), PAPSS2 (O95340)
   enzyme: sulfate adenylyltransferase [Saccharomyces cerevisiae], encoded by met3 (YJR010W); cofactors: Mg2+; inhibited by AMP (competitive), adenosine 5'-phosphosulfate (allosteric), hydrogen sulfide
   enzyme: sulfate adenylyltransferase, gene not recorded; cofactors: Zn2+, Co2+
   enzyme: sulfate adenylyltransferase [Arabidopsis thaliana], encoded by APS3 (At4g14680)
   enzyme: sulfate adenylyltransferase [endosymbiont of Riftia pachyptila], encoded by sat (Q54506)
   enzyme: ATP sulfurylase [Arabidopsis thaliana], encoded by APS4 (At5g43780)
   enzyme: sulfate adenylyltransferase, gene not recorded (protein sulfate adenylyltransferase large subunit + sulfate adenylyltransferase small subunit)
   enzyme: sulfate adenylyltransferase [Sinorhizobium meliloti], encoded by cysD (R00943) + cysN (R01111)
   enzyme: sulfate adenylyltransferase [Allochromatium vinosum], encoded by sat (Alvin_1118), cysD (D3RNJ5), cysN (D3RNJ6)
2. adenosine 5'-phosphosulfate + ATP => H+ + 3'-phosphoadenylyl-sulfate + ADP (EC 2.7.1.25)
   enzyme: adenylyl-sulfate kinase [Escherichia coli], encoded by cysC (b2750); cofactors: Mg2+; inhibited by adenosine 5'-phosphosulfate (competitive), 3'-phosphoadenylyl-sulfate, MgADP (competitive), MgADP; located in cytosol
   enzyme: APS kinase [Arabidopsis thaliana], encoded by AKN2 (At4g39940); located in plastid
   enzyme: adenylyl-sulfate kinase [Homo sapiens], encoded by PAPSS1 (O43252), PAPSS2 (O95340)
   enzyme: APS kinase [Arabidopsis thaliana], encoded by AKN1 (At2g14750); activated by a thioredoxin; inhibited by ATP (uncompetitive); located in plastid
   enzyme: adenylylsulfate kinase [Saccharomyces cerevisiae], encoded by met14 (YKL001C)
3. 3'-phosphoadenylyl-sulfate + a reduced thioredoxin => adenosine 3',5'-bisphosphate + sulfite + an oxidized thioredoxin + 2 H+ (EC 1.8.4.8)
   enzyme: phosphoadenosine phosphosulfate reductase [Escherichia coli], encoded by cysH (b2762); inhibited by adenosine 3',5'-bisphosphate (competitive); located in cytosol
   enzyme: phosphoadenosine phosphosulfate reductase [Saccharomyces cerevisiae], encoded by met16 (YPR167C)
4. sulfite + 3 NADPH + 5 H+ => hydrogen sulfide + 3 NADP+ + 3 H2O (EC 1.8.1.2)
   enzyme: assimilatory sulfite reductase (NADPH) [Saccharomyces cerevisiae], encoded by MET10 (YFR030W); cofactors: FAD, FMN, siroheme, an iron-sulfur cluster; inhibited by NADP+ (competitive), hydrogen sulfide (noncompetitive)
   enzyme: assimilatory sulfite reductase (NADPH) [Escherichia coli], encoded by cysJ (b2764) + cysI (b2763); cofactors: a [4Fe-4S] iron-sulfur cluster, FAD, FMN, siroheme; inhibited by NADP+ (competitive), p-chloromercuriphenylsulfonate, Co2+, arsenite (competitive), hydrogen cyanide (competitive); located in cytosol
   enzyme: assimilatory sulfite reductase (NADPH) [Saccharomyces cerevisiae], encoded by MET5

Genes (20): sat, APS2, cysD, cysN, PAPSS1, APS1, PAPSS2, met3, APS3, APS4, cysC, AKN2, AKN1, met14, cysH, met16, MET10, cysJ, cysI, MET5

Pathway name: assimilatory sulfate reduction I

Identifier: SO4ASSIM-PWY
Pathway class: Assimilatory Sulfate Reduction
Part of: superpathway of L-methionine biosynthesis (by sulfhydrylation); superpathway of sulfur amino acid biosynthesis (Saccharomyces cerevisiae); superpathway of sulfate assimilation and cysteine biosynthesis
Sub-pathways: sulfate activation for sulfonation
Linked pathways: hydrogen sulfide -> L-homocysteine biosynthesis
Expected taxonomic range: Fungi; Bacteria
Key reactions: adenylyl-sulfate kinase
References: PMID 14627706, 8117661, 2821345, 860983

Summary:
General Background

Sulfur is an essential nutrient for all life forms. Plants, fungi, and many bacteria reduce inorganic sulfate to sulfide to cover their need for the element. Before the sulfur can be assimilated into biosynthetic pathways it needs to be reduced to hydrogen sulfide. Pathways catalyzing the reduction of sulfate to sulfide for the purpose of incorporation into newly synthesized molecules are called pathways of assimilatory sulfate reduction. In addition, certain organisms can use sulfate as an alternative electron acceptor in the absence of oxygen. Pathways of sulfate reduction for the purpose of energy production are called pathways of dissimilatory sulfate reduction.

The reduction of sulfate to sulfite requires two electrons at a standard redox potential (E0') of -516 mV, which is too high for physiological electron carriers [PMID 860983]. The problem is solved by the activation of the sulfate, by forming a mixed anhydride between phosphate and sulfate as in adenosine 5'-phosphosulfate (APS) or 3'-phosphoadenylyl-sulfate (PAPS). This linkage lowers the potential to E0' = -60 mV, which is easilly covered by thiols or pyrimidine nucleotides [PMID 14627706].

About This Pathway

In many bacteria and lower eukaryotes, assimilatory sulfate reduction proceeds via activation of sulfate to APS by the enzyme sulfate adenylyltransferase (also known as ATP sulfurylase). This enzyme has an unfavorable equilibrium (Keq ~ 10^-7 M) in the direction of APS formation, and it has been postulated that the reaction is driven by the hydrolysis of PPi by a ubiquitous inorganic pyrophosphatase [PMID 2821345]. In Escherichia coli K-12 it was found that the enzymes couples the formation of APS to hydrolysis of GTP [PMID 8117661].

Following sulfate activation, the pathway consists of phosphorylation of APS to PAPS, which is catalyzed by adenylylsulfate kinase (APS kinase), reduction to sulfite, which is catalyzed by the thioredoxin (or glutaredoxin)-dependent 3'-phospho-adenylylsulfate reductase (PAPS reductase), and a final reduction of sulfite to sulfide, catalyzed by a sulfite reductase.
